RPS20: pathway-derived functional interactions
Reactome functional interaction network. Organism: Homo sapiens.

- RPS20 acts on [catalysis, same complex, shared input] EEF1A1, EIF2S1, EIF2S2, EIF2S3.
- RPS20 acts on and is acted on by [catalysis, same complex, shared input] FAU, RPL10, RPL10A, RPL11, RPL12, RPL13, RPL13A, RPL14, RPL15, RPL17, RPL18, RPL18A, RPL19, RPL21, RPL22, RPL23, RPL23A, RPL24, RPL26, RPL27, RPL27A, RPL28, RPL29, RPL3, RPL30, RPL31, RPL32, RPL34, RPL35, RPL35A, RPL36, RPL36A, RPL37, RPL37A, RPL38, RPL39, RPL4, RPL41, RPL5, RPL6, RPL7, RPL7A, RPL8, RPL9, RPLP0, RPLP1, RPLP2, RPS10, RPS11, RPS12, RPS13, RPS14, RPS15, RPS15A, RPS16, RPS17, RPS18, RPS19, RPS2, RPS21, RPS23, RPS24, RPS25, RPS26, RPS27, RPS27A, RPS28, RPS29, RPS3, RPS3A, RPS4X, RPS4Y1, RPS5, RPS6, RPS7, RPS8, RPS9, RPSA, UBA52.
- RPS20 is acted on by [activation, same complex, shared input] CSNK1D, CSNK1E.
- RPS20 is acted on by [activation, shared input] EIF5.
- RPS20 is acted on by [activation] BUD23, DNAJC3, GRSF1.
- RPS20 is acted on by [catalysis, same complex, shared input] NOB1, SECISBP2.
- RPS20 is acted on by [catalysis] SEC11A, SEC11C, SPCS1, SPCS2, SPCS3.
- RPS20 is functionally linked, without direction, to [same complex, shared input] CASC3, DDOST, EEFSEC, EIF1AX, EIF3A, EIF3B, EIF3C, EIF3D, EIF3E, EIF3F, EIF3G, EIF3H, EIF3I, EIF3J, EIF3K, EIF3L, EIF3M, EIF4A1, EIF4A2, EIF4A3, EIF4B, EIF4E, EIF4G1, EIF4H, EIF5B, ETF1, GSPT1, GSPT2, IMPACT, MAGOH, MAGOHB, NCBP1, NCBP2, PABPC1, PPP2CA, PPP2R1A, PPP2R2A, RBM8A, RNPS1, RPN1, RPN2, SEC61B, SEC61G, SMG1, SMG5, SMG6, SMG7, SMG8, SMG9, SRP14, SRP19, SRP54, SRP68, SRP72, SRP9, SRPRA, SRPRB, SSR1, SSR2, SSR3, SSR4, TRAM1, UPF1, UPF2, UPF3A, UPF3B.
- RPS20 is functionally linked, without direction, to [same complex] BYSL, EIF2AK4, GCN1, LTV1, PNO1, RIOK1, RIOK2, RPP14, RPP21, RPP25, RPP30, RPP38, RPP40, TSR1.
- RPS20 is functionally linked, without direction, to [shared input] DCP1A, EEF2, PNRC2, RIOK3.